Galactose Metabolism (SMP0000043, PW000159)

Organism: Homo sapiens
Category: Metabolite Pathway / Metabolic

Reactions and transport:
1. Water + Galactan => 2 D-Galactose; catalysed by Beta-galactosidase (GLB1); EC 3.2.1.23
2. D-Galactose + Adenosine triphosphate => Adenosine diphosphate + Galactose 1-phosphate
3. D-Galactose + Glycerol <=> Galactosylglycerol; catalysed by Alpha-galactosidase A (GLA); EC 3.2.1.22; in Lysosome
4. D-Mannose + D-Galactose <=> Epimelibiose; catalysed by Alpha-galactosidase A (GLA); EC 3.2.1.22; in Lysosome
5. myo-Inositol + D-Galactose <=> Galactinol; catalysed by Alpha-galactosidase A (GLA); EC 3.2.1.22; in Lysosome
6. D-Galactose + Sorbitol <=> Melibiitol; catalysed by Alpha-galactosidase A (GLA); EC 3.2.1.22; in Lysosome
7. α-D-Glucose + D-Galactose => Water + α-Lactose; catalysed by Lactase-phlorizin hydrolase (LCT)
8. α-Lactose + Water => 2 D-Galactose; catalysed by Beta-galactosidase (GLB1); EC 3.2.1.23; in Lysosome
9. D-Galactose + NAD => Galactitol + NADH; catalysed by Aldose reductase (AKR1B1); EC 1.1.1.21; in Lysosome
10. Manninotriose => D-Galactose + Melibiose; catalysed by Alpha-galactosidase A (GLA); EC 3.2.1.22; in Lysosome
11. Melibiose => 2 D-Galactose; catalysed by Alpha-galactosidase A (GLA); EC 3.2.1.22; in Lysosome
12. Stachyose => D-Galactose + Raffinose; catalysed by Alpha-galactosidase A (GLA); EC 3.2.1.22; in Lysosome
13. Raffinose => Sucrose + D-Galactose; catalysed by Alpha-galactosidase A (GLA); EC 3.2.1.22; in Lysosome
14. Water + Sucrose => D-Glucose + D-Fructose; catalysed by Lysosomal alpha-glucosidase (GAA); EC 3.2.1.20; in Lysosome
15. D-Glucose + Uridine diphosphategalactose => Uridine 5'-diphosphate + α-Lactose; catalysed by Beta-1,4-galactosyltransferase 1 (B4GALT1)
16. Uridine diphosphategalactose => Galactinol
17. α-D-Glucose + Adenosine triphosphate => Adenosine diphosphate + Glucose 6-phosphate; catalysed by Hexokinase-1 (HK1); EC 2.7.1.1
18. α-D-Glucose + Phosphate => Water + Glucose 6-phosphate; catalysed by Glucose-6-phosphatase (G6PC1); EC 3.1.3.9
19. Uridine diphosphategalactose => Uridine diphosphate glucose; catalysed by UDP-glucose 4-epimerase (GALE)
20. Uridine diphosphate glucose + Pyrophosphate => Glucose 1-phosphate + Uridine triphosphate; catalysed by UTP--glucose-1-phosphate uridylyltransferase (UGP2); EC 2.7.7.9
21. Glucose 1-phosphate => Glucose 6-phosphate; catalysed by Phosphoglucomutase-1 (PGM1); EC 5.4.2.2
22. Glucose 1-phosphate + Uridine diphosphategalactose => Uridine diphosphate glucose + Galactose 1-phosphate; catalysed by Galactose-1-phosphate uridylyltransferase (GALT); EC 2.7.7.12
23. α-D-Glucose + Adenosine triphosphate => Adenosine diphosphate + Glucose 6-phosphate

Linked pathways:
Intestinal Microflora via Galactinol; Amino Sugar Metabolism (SMP0000045) via Sucrose; Glycolysis (SMP0000040) via Glucose 6-phosphate; Fructose and Mannose Degradation (SMP0000064) via α-D-Glucose

Proteins:
Lactase-phlorizin hydrolase (LCT, P09848); Beta-1,4-galactosyltransferase 1 (B4GALT1, P15291); Glucose-6-phosphatase (G6PC1, P35575); Hexokinase-1 (HK1, P19367); Alpha-galactosidase A (GLA, P06280); Lysosomal alpha-glucosidase (GAA, P10253); UDP-glucose 4-epimerase (GALE, Q14376); UTP--glucose-1-phosphate uridylyltransferase (UGP2, Q16851); Galactose-1-phosphate uridylyltransferase (GALT, P07902); Beta-galactosidase (GLB1, P16278); Phosphoglucomutase-1 (PGM1, P36871); Aldose reductase (AKR1B1, P15121)

Metabolites:
Adenosine diphosphate; Adenosine triphosphate; D-Fructose; D-Galactose; D-Glucose; D-Mannose; Epimelibiose; Galactan; Galactinol; Galactitol; Galactose 1-phosphate; Galactosylglycerol; Glucose 1-phosphate; Glucose 6-phosphate; Glycerol; Manninotriose; Melibiitol; Melibiose; NAD; NADH; Phosphate; Pyrophosphate; Raffinose; Sorbitol; Stachyose; Sucrose; Uridine 5'-diphosphate; Uridine diphosphate glucose; Uridine diphosphategalactose; Uridine triphosphate; Water; myo-Inositol; α-D-Glucose; α-Lactose

Summary:
This pathway depicts the conversion of galactose into glucose, lactose, and other sugar intermediates that may be used for a range of metabolic process. Dietary sources of galactose are numerous, but some of the primary sources in the human diet can be found in milk and milk derivative products. This is because during digestion milk sugars and lactose are hydrolyzed into their molecular constituents (e.g. base monosaccharides). In milk, such monosaccharides include glucose and galactose. The metabolism of the sugar Galactose is occurs almost entirely in the liver, and its metabolism is the consequence of three steps or reactions. First, the phosphorylation of galactose is induced by a special enzyme with the predictable name, galactokinase, and produces galactose 1-phosphate. Second, this biproduct and a second molecule, UDP-glucose, undergo a reaction which leads to the formation of UDP-galactose and glucose 1-phosphate. Thus, this reaction produces 1 molecule of glucose 1-phosphate per molecule of galactose. This is mediated by the enzyme galactose-1-phosphate uridylyltransferase (GALT). The resulting UDP-galactose undergoes epimerization to form UDP-glucose via the enzyme UDP-galactose-4 epimerase (GALE). The UDP-glucose can be used in glucuronidation reactions and other pentose interconversions. In a reaction shared with other pathways, glucose 1-phosphate can be converted into glucose 6-phosphate. There are other pathways associated with galactose metabolism. For instance, galactose can be converted into UDP-glucose by the sequential activities of GALK, UDP-glucose pyrophosphorylase 2 (UGP2), and GALE. Galactose can also be reduced to galactitol by NADPH-dependent aldose reductase. Also shown in this pathway is the conversion of glucose to galactose vis a vis a different process to the ones described earlier. This pathway, called hexoneogenesis, allows mammary glands to produce galactose. It should be noted however, that despite the existence of this pathway of galactose production, the vast majority of galactose in breast milk is actually the result of direct uptake up from the blood, whereas only a small fraction, ~35%, is the result of this de novo process hexoneogenesis. Also depicted in this pathway are the conversions of other dietary di and tri-saccharides (raffinose, manninotriose, melibiose, stachyose) into galactose, glucose and fructose as well as and dietary sugar alcohols (melibitol, galactinol, galactosylglycerol) into sorbitol, myo-inositol, and glycerol.

References:
PMID 3036505, PMID 2542896, PMID 7626884, PMID 3049072, PMID 2268276, PMID 2111708